Complex: PBAF chromatin remodeling complex
Organism: Caenorhabditis elegans
Complex Portal accession: CPX-1031
Also called: Poly-bromo-associated factor complex; PBAF nucleosome-remodeling complex; Polybromo-associated SWI/SNF ATP-dependent chromatin remodelling complex; Polybromo-associated SWI/SNF complex; pBAF complex; Polybromo-associated BAF ATP-dependent chromatin remodeling complex

An ATP-dependent chromatin remodeling complex that is part of the SWI/SNF chromatin remodeling complex superfamily and is involved in remodeling chromatin structure by destabilizing the histone-DNA interaction. The precise process is undefined but the complex appears to reduce the superhelicity of the promoter region DNA around nucleosomes and may produce short DNA loops that are detached from the the nucleosomes, enabling access to the promoter region for a range of transcription factors and the pre-initiation complex (PIC). The complex also plays a role in double-strand break and nucleotide excision repair mechanisms and in the decatenation of newly replicated sister chromatids, a requirement for proper chromosome segregation during mitosis. The complex is involved in a variety of developmental processes including embryonic cell divisions, larval asymmetric cell divisions, generation of neuroblasts and neurons, muscle differentiation, somatic gonadogenesis, vulval induction, and timing of larval development. The complex mediates the response to stress resistance. Subunits pbrm-1 and swsn-7 are recruited to ethanol and stress response elements (ESRE) within the promoters of stress-inducible genes to positively regulate the expression, in response to heat stress and hypoxia. Plays a role in the terminal differentiation of neurons. Specifically, the ham-3 subunit is involved in HSN motor neuron positioning, axon guidance and serotonin synthesis.

Gene Ontology: double-stranded DNA binding (GO:0003690); chromatin remodeling (GO:0006338); regulation of nucleotide-excision repair (GO:2000819); regulation of mitotic metaphase/anaphase transition (GO:0030071); phosphatidylinositol-4,5-bisphosphate binding (GO:0005546); positive regulation of double-strand break repair (GO:2000781); ATPase activity (GO:0016887); ATP binding (GO:0005524); DNA binding, bending (GO:0008301); regulation of G1/S transition of mitotic cell cycle (GO:2000045); ATPase-dependent chromatin remodeler activity (GO:0140658)

Components:
1. pbrm-1 (UniProt G5EEY5)
2. swsn-4 (SWI/SNF chromatin remodeling complex core catalytic subunit swsn-4, UniProt G5EF53)
3. swsn-1 (UniProt H8ESF3)
4. swsn-2.2 (SWI/SNF chromatin-remodeling accessory subunit 2, UniProt O02101)
5. swsn-7 (SWI/SNF chromatin remodeling complex subunit swsn-7, UniProt Q09441)
6. dpff-1 (Zinc finger protein dpff-1, UniProt Q09477)
7. ham-3 (SWI/SNF chromatin-remodeling accessory subunit 1, UniProt Q09646)
8. swsn-9 (UniProt Q17581)
9. snfc-5 (UniProt Q21831)
10. phf-10 (UniProt Q2A950)
11. swsn-3 (UniProt Q9BL39)
12. swsn-6 (UniProt Q9N4N4)

Evidence: biological system reconstruction evidence based on inference from background scientific knowledge used in manual assertion (ECO:0005547)
References: PMID 15280233, PMID 23457234, PMID 27207389, PMID 26739451, PMID 24421384, PMID 22119053